Pathway figure: Development and differentiation of Breg cells
Paper: Regulatory B Cells and Its Role in Central Nervous System Inflammatory Demyelinating Diseases. Zhou Ran, et al. Front Immunol. 2020;11:1884. PMC7468432, F1
Possible Homo sapiens genes, matched automatically to the figure's text: PREB, CD38, CD19, CD24, CD44, CXCR4

Caption: Development and differentiation of Breg cells. In bone marrow or fetal liver, hematopoietic stem cells (HSC) differentiate through progenitor B cells (Pro-B), precursor B cells (pre-B), immature B cells and transitional B cells. For the B1 subset, migrating to the spleen or peripheral circulation, the transitional B cells differentiate into either mature B1a cells or mature B1b cells and eventually differentiate into plasmablast cells and plasma cells. Meanwhile, for the B2 subset, the transitional B cells differentiate either into follicular (FO) or marginal zone (MZ) B cells and eventually into plasmablast cells and plasma cells. Moreover, there is the transitional-2 marginal-zone precursors (T2-MZPs) B cells stage which is the precursor of MZ B cells. Studies have proved that the transitional B cells, MZ cells, T2-MZP cells, B1 cells, plasmablasts, and plasma cells can all differentiate into Breg cells with different phenotypes. Differentiation pathway of B10 cells in the middle of the photograph are listed separately because there are still not enough studies to classify them. In the dotted box, there are Breg cells with different phenotype and the source of them are still not clear.
